Reduced, Posterior swim bladder inflation
Key event 1004, AOP-Wiki

Level of organisation: Organ
Organ: swim bladder
Component: process swim bladder inflation (GO:0048798), object posterior chamber swim bladder (UBERON:2001278), action decreased
Upstream events: Decreased, Triiodothyronine (T3); Inhibition, Deiodinase 2; Inhibition, Deiodinase 1
Downstream events: Reduced, Swimming performance; Increased Mortality
Taxa (evidence): zebrafish (high), fathead minnow (high), medaka (moderate)
Life stages: Embryo (high)
Sex: Unspecific (moderate)

Part of:
- Deiodinase 2 inhibition leading to increased mortality via reduced posterior swim bladder inflation (AOP 155, as key event)
- Deiodinase 1 inhibition leading to increased mortality via reduced posterior swim bladder inflation (AOP 157, as key event)

How it works:
The teleost swim bladder is a gas-filled structure that consists of two chambers, the posterior and anterior chamber. In zebrafish, the posterior chamber inflates around 96-120 h post fertilization (hpf) which is 2-3 days post hatch, and the anterior chamber inflates around 21 dpf (days post fertilization). In fathead minnow, the posterior and anterior chamber inflate around 6 and 14 dpf respectively.
The posterior chamber is formed from a bud originating from the foregut endoderm (Winata et al., 2009). The posterior chamber operates as a hydrostatic organ. The volume of gas in the adult swim bladder is continuously adjusted to regulate body density and buoyancy.
Many amphibians and frogs go through an embryo-larval transition phase marking the switch from endogenous feeding (from the yolk) to exogenous feeding. In zebrafish, embryonic-to-larval transition takes place around 96 hours post fertilization (hpf). As in amphibians, the transition between the different developmental phases includes maturation and inflation of the swim bladder (Liu and Chan, 2002).
Reduced inflation of the posterior chamber may manifest itself as either a complete failure to inflate the chamber or a reduced size of the chamber.

How it is measured or detected:
In several fish species, inflation of the posterior chamber can easily be observed using a stereomicroscope because the larvae are still transparent during those early developmental stages. This is for example true for zebrafish and fathead minnow. Posterior chamber size can then be measured based on photographs with a calibrator.
When observing effects on swim bladder inflation, it is important to verify that reduced swim bladder inflation occurs at concentrations significantly lower than those causing mortality, since a wide variety of chemicals cause impaired posterior chamber inflation at exposure concentrations that also cause mortality (Stinckens et al., 2018).

Taxonomic applicability:
Taxonomic: Teleost fish can be divided in two groups according to swim bladder morphology: physoclistous (e.g., yellow perch, sea bass, striped bass, medaka) and physostomous (e.g., zebrafish and fathead minnow). Physostomous fish retain a duct between the digestive tract and the swim bladder during adulthood allowing them to gulp air at the surface to fill the swim bladder. In contrast, in physoclistous fish, once initial inflation by gulping atmospheric air at the water surface has occurred, the swim bladder is closed off from the digestive tract and swim bladder volume is regulated by gas secretion into the swim bladder (Wooley and Qin, 2010).
Much of the evidence for impaired posterior chamber of the swim bladder currently comes from work on zebrafish and fathead minnow (Stinckens et al., 2018; Cavallin et al., 2017; Wang et al., 2020). Increasing evidence is becoming available on defects of swim bladder inflation in medaka (Oryzias latipes), a species with only one swim bladder chamber (Gonzalez-Doncel et al., 2003; Dong et al., 2016; Kupsco et al., 2016; Mu et al., 2017; Pandelides et al., 2021). Exposure to T3, methimazole, heptafluorobutanoic acid (PFBA) and tris[1,3-dichloro-2-propyl] phosphate (TDCPP) inhibited inflation of the swim bladder in female medaka. Interestingly, for those females that developed a swim bladder, exposure to methimazole and all halogenated chemicals with the exception of PFBA, resulted in larger swim bladders (Godfrey et al., 2019). Horie et al. (2022) elucidated the timing of swim bladder inflation in medaka and compared effects on the swim bladder after exposure of zebrafish and medaka to PFBA and TDCPP. This KE is plausibly applicable across fish species with swim bladders, both physostomous and physoclistous.
Life stage: The posterior chamber inflates during a specific developmental time frame. In zebrafish, the posterior chamber inflates around 96-120 hpf which is 2-3 dph. In the fathead minnow, the posterior chamber inflates around 6 dpf. In medaka, the swim bladder inflates around 2 hours post hatch (hatching occurs around 8 dpf) (Horie et al., 2022). Therefore this KE is only applicable to the embryonic life stage.
Sex: This KE is plausibly applicable to both sexes. Sex differences are not often investigated in tests using early life stages of fish. In medaka, sex can be morphologically distinguished as soon as 10 days post fertilization. Females appear more susceptible to thyroid‐induced swim bladder dysfunction compared with males (Godfrey et al., 2019). In zebrafish and fathead minnow, it is currently unclear whether sex-related differences are important in determining the magnitude of the changes in this KE. Zebrafish are undifferentiated gonochorists since both sexes initially develop an immature ovary (Maack and Segner, 2003). Immature ovary development progresses until approximately the onset of the third week. Later, in female fish immature ovaries continue to develop further, while male fish undergo transformation of ovaries into testes. Final transformation into testes varies among male individuals, however finishes usually around 6 weeks post fertilization. Since the posterior chamber inflates around 5 days post fertilization in zebrafish, when sex differentiation has not started yet, sex differences are expected to play a minor role. Fathead minnow gonad differentiation also occurs during larval development. Fathead minnows utilize a XY sex determination strategy and markers can be used to genotype sex in life stages where the sex is not yet clearly defined morphologically (Olmstead et al., 2011). Ovarian differentiation starts at 10 dph followed by rapid development (Van Aerle et al., 2004). At 25 dph germ cells of all stages up to the primary oocytes stage were present and at 120 dph, vitellogenic oocytes were present. The germ cells (spermatogonia) of the developing testes only entered meiosis around 90–120 dph. Mature testes with spermatozoa are present around 150 dph. Since the posterior chamber inflates around 6 days post fertilization (1 dph) in fathead minnows, sex differences are expected to play a minor role in the current KE.

References:
Cavallin, J.E., Ankley, G.T., Blackwell, B.R., Blanksma, C.A., Fay, K.A., Jensen, K.M., Kahl, M.D., Knapen, D., Kosian, P.A., Poole, S.T., Randolph, E.C., Schroeder, A.L., Vergauwen, L., Villeneuve, D.L., 2017. Impaired swim bladder inflation in early life stage fathead minnows exposed to a deiodinase inhibitor, iopanoic acid. Environmental Toxicology and Chemistry 36, 2942-2952.
Dong W, Liu J, Wei LX, Yang JF, Chernick M, Hinton DE. 2016. Developmental toxicity from exposure to various forms of mercury compounds in medaka fish (oryzias latipes) embryos. Peerj. 4.
Godfrey A, Hooser B, Abdelmoneim A, Sepulveda MS. 2019. Sex-specific endocrine-disrupting effects of three halogenated chemicals in japanese medaka. Journal of Applied Toxicology. 39(8):1215-1223.
Gonzalez-Doncel M, de la Pena E, Barrueco C, Hinton DE. 2003. Stage sensitivity of medaka (oryzias latipes) eggs and embryos to permethrin. Aquatic Toxicology. 62(3):255-268.
Horie, Y., Nomura, M., Okamoto, K., Takahashi, C., Sato, T., Miyagawa, S., Okamura, H., Iguchi, T., 2022. Effect of thyroid hormone-disrupting chemicals on swim bladder inflation and thyroid hormone-related gene expression in Japanese medaka and zebrafish. Journal of Applied Toxicology. DOI: 10.1002/jat.4302.
Kupsco A, Schlenk D. 2016. Stage susceptibility of japanese medaka (oryzias latipes) to selenomethionine and hypersaline developmental toxicity. Environmental Toxicology and Chemistry. 35(5):1247-1256.
Liu, Y.W., Chan, W.K., 2002. Thyroid hormones are important for embryonic tolarval transitory phase in zebrafish. Differentiation 70, 36–45, http://dx.doi.org/10.1046/j.1432-0436.2002.700104.x.
Maack, G., Segner, H., 2003. Morphological development of the gonads in zebrafish. Journal of Fish Biology 62, 895-906.
Mu JL, Chernick M, Dong W, Di Giulio RT, Hinton DE. 2017. Early life co-exposures to a real-world pah mixture and hypoxia result in later life and next generation consequences in medaka (oryzias latipes). Aquatic Toxicology. 190:162-173.
Nagabhushana A, Mishra RK. 2016. Finding clues to the riddle of sex determination in zebrafish. Journal of Biosciences. 41(1):145-155.
Olmstead AW, Villeneuve DL, Ankley GT, Cavallin JE, Lindberg-Livingston A, Wehmas LC, Degitz SJ. 2011. A method for the determination of genetic sex in the fathead minnow, pimephales promelas, to support testing of endocrine-active chemicals. Environmental Science & Technology. 45(7):3090-3095.
Pandelides Z, Ussery EJ, Overturf MD, Guchardi J, Holdway DA. 2021. Inhibition of swim bladder inflation in japanese medaka (oryzias latipes) embryos following exposure to select pharmaceuticals alone and in combination. Aquatic Toxicology. 234.
Stinckens, E., Vergauwen, L., Ankley, G.T., Blust, R., Darras, V.M., Villeneuve, D.L., Witters, H., Volz, D.C., Knapen, D., 2018. An AOP-based alternative testing strategy to predict the impact of thyroid hormone disruption on swim bladder inflation in zebrafish. Aquatic Toxicology 200, 1-12.
van Aerle R, Runnalls TJ, Tyler CR. 2004. Ontogeny of gonadal sex development relative to growth in fathead minnow. Journal of Fish Biology. 64(2):355-369.
Wang, J.X., Shi, G.H., Yao, J.Z., Sheng, N., Cui, R.N., Su, Z.B., Guo, Y., Dai, J.Y., 2020. Perfluoropolyether carboxylic acids (novel alternatives to PFOA) impair zebrafish posterior swim bladder development via thyroid hormone disruption. Environment International 134.
Winata, C.L., Korzh, S., Kondrychyn, I., Zheng, W., Korzh, V., Gong, Z., 2009.Development of zebrafish swimbladder: the requirement of Hedgehogsignaling in specification and organization of the three tissue layers. Dev. Biol.331, 222–236, http://dx.doi.org/10.1016/j.ydbio.2009.04.035.
Woolley, L.D., Qin, J.G., 2010. Swimbladder inflation and its implication to the culture of marine finfish larvae. Reviews in Aquaculture 2, 181-190.